Caption: DNA Adduct Formation from Metabolic cyt P450 Bioactivation of (a) Styrene, (b) N-Nitrosopyrrolidine (NPYR), (c) 4-(Methylnitrosamino)-1-(3-pyridyl)-1-butanone (NNK), (d) N-(9H-Fluoren-2-yl)acetamide (2-AAF), and (e) Benzo[a]pyrene (B[a]P)
Paper: State-of-the-Art Metabolic Toxicity Screening and Pathway Evaluation. Eli G. Hvastkovs, et al. Anal Chem. ;88(9):4584-4599. PMC4862375, S2
Pathway figure: DNA Adduct Formation from Metabolic cyt P450 Bioactivation of (a) Styrene, (b) N-Nitrosopyrrolidine (NPYR), (c) 4-(Methylnitrosamino)-1-(3-pyridyl)-1-butanone (NNK), (d) N-(9H-Fluoren-2-yl)acetamide (2-AAF), and (e) Benzo[a]pyrene (B[a]P)
